AFB1 (SGD:S000004030)
GO-CAM causal activity model. Organism: Saccharomyces cerevisiae S288C.

Annotated activities:
- AFB1 acts in response to pheromone triggering conjugation with cellular fusion [mutant phenotype: PMID 24121774]
- AFB1 has no recorded molecular function [no data found: GO_REF:0000015]
Other statements:
- AFB1 (located in cell periphery) [high throughput direct assay: PMID 26928762]
- AFB1 (located in fungal-type cell wall) [direct assay: PMID 10383953]